Protoporphyrin-IX biosynthesis in Akkermansia muciniphila (strain ATCC BAA-835 / DSM 22959 / JCM 33894 / BCRC 81048 / CCUG 64013 / CIP 107961 / Muc)

Class: Porphyrin-containing compound metabolism

Sub-pathway: 5-aminolevulinate from L-glutamyl-tRNA(Glu)
Step 1 of 2: Glutamyl-tRNA reductase, gene hemA (Amuc_0091), UniProt B2ULP2, EC 1.2.1.70
  (S)-4-amino-5-oxopentanoate + tRNA(Glu) + NADP(+) = L-glutamyl-tRNA(Glu) + NADPH + H(+) [RHEA:12344]
  Function: Catalyzes the NADPH-dependent reduction of glutamyl-tRNA(Glu) to glutamate 1-semialdehyde (GSA).
  Evidence for the pathway: by sequence model
Step 2 of 2: Glutamate-1-semialdehyde 2,1-aminomutase, gene hemL (Amuc_0417), UniProt B2UNE3, EC 5.4.3.8
  (S)-4-amino-5-oxopentanoate = 5-aminolevulinate [RHEA:14265]
  Cofactors: pyridoxal 5'-phosphate
  Location: Cytoplasm
  Evidence for the pathway: by sequence model
